Amaryllidacea alkaloids biosynthesis

Organisms with evidence: Arabidopsis thaliana, Petroselinum crispum, Petunia x hybrida, Sphingomonas sp. SYK6, Narcissus aff. pseudonarcissus MK-2014, Drosophila melanogaster, Rhodiola sachalinensis, Methanocaldococcus jannaschii, Papaver somniferum, Rhodiola rosea, Enterococcus faecalis EnGen0310 = MMH594
Source: MetaCyc

Reaction steps:
1. 4-coumarate + a reduced [NADPH-hemoprotein reductase] + oxygen => trans-caffeate + H2O + an oxidized [NADPH-hemoprotein reductase] (EC 1.14.14.96; RXN-1103)
   enzyme: 4-coumarte,NADPH:oxygen oxidoreductase (3-hydroxylating) [Arabidopsis thaliana], encoded by CYP98A3 (At2g40890); located in endoplasmic reticulum
2. trans-caffeate + coenzyme A + ATP => (E)-caffeoyl-CoA + AMP + diphosphate (EC 6.2.1.12; RXN-1126)
   enzyme: trans-caffeate--CoA ligase [Petroselinum crispum], encoded by 4CL2 (P14913)
   enzyme: trans-caffeate coenzyme A ligase [Arabidopsis thaliana], encoded by 4CL1 (At1g51680)
   enzyme: trans-caffeate:CoA ligase [Petunia x hybrida], encoded by CNL (I3PB36); located in peroxisome
   enzyme: caffeate-CoA ligase, gene not recorded
   enzyme: caffeoyl-CoA synthetase [Sphingomonas sp. SYK6], encoded by ferA (Q8RR27)
   enzyme: caffeate coenzyme A ligase [Arabidopsis thaliana], encoded by 4CL2 (At3g21240)
3. (E)-caffeoyl-CoA + H2O => 3,4-dihydroxybenzaldehyde + acetyl-CoA (EC 4.1.2.61; RXN-21005)
   enzyme: feruloyl-CoA hydratase/lyase [Sphingomonas sp. SYK6], encoded by ferB (Q8RR28)
4. 3,4-dihydroxybenzaldehyde + tyramine => norcraugsodine + H2O + H+ (EC 4.3.3.-; RXN-18120)
   enzyme: norbelladine synthase, gene not recorded
5. norcraugsodine + NADPH + H+ => norbelladine + NADP+ (EC 1.4.1.-; RXN-18121)
   enzyme: norcraugsodine reductase, gene not recorded (protein noroxomaritidine reductase monomer)
   enzyme: norcraugsodine reductase [Narcissus aff. pseudonarcissus MK-2014], encoded by NR
6. S-adenosyl-L-methionine + norbelladine => 4'-O-methylnorbelladine + S-adenosyl-L-homocysteine + H+ (EC 2.1.1.336; RXN-18122)
   enzyme: norbelladine O-methyltransferase [Narcissus aff. pseudonarcissus MK-2014], encoded by N4OMT1 (A0A077EWA5)
7. 4'-O-methylnorbelladine + oxygen + a reduced [NADPH-hemoprotein reductase] => (4aS,10bR)-noroxomaritidine + 2 H2O + an oxidized [NADPH-hemoprotein reductase] (EC 1.14.19.50; RXN-18142)
   enzyme: (10bR,4aS)-noroxomaritidine synthase [Narcissus aff. pseudonarcissus MK-2014], encoded by CYP96T1 (A0A140IL90)
8. (4aS,10bR)-noroxomaritidine + a reduced unknown electron carrier => (-)-8-demethylmaritidine + an oxidized unknown electron carrier (RXN-18133)
   no enzyme is linked to this step in the database
9. (-)-8-demethylmaritidine + oxygen + a reduced [NADPH-hemoprotein reductase] => vittatine + 2 H2O + an oxidized [NADPH-hemoprotein reductase] (EC 1.14.19.-; RXN-18136)
   no enzyme is linked to this step in the database
10. vittatine + oxygen + a reduced [NADPH-hemoprotein reductase] => 11-hydroxyvittatine + H2O + an oxidized [NADPH-hemoprotein reductase] (EC 1.14.14.-; RXN-18140)
   enzyme: vittatine 11-monooxygenase, gene not recorded
11. S-adenosyl-L-methionine + 11-hydroxyvittatine => S-adenosyl-L-homocysteine + hemanthamine + H+ (EC 2.1.1.-; RXN-18141)
   enzyme: 11-hydroxyvittatine O-methyltransferase, gene not recorded
12. 4'-O-methylnorbelladine + oxygen + a reduced [NADPH-hemoprotein reductase] => noroxopluviine + an oxidized [NADPH-hemoprotein reductase] + 2 H2O (EC 1.14.19.-; RXN-18128)
   no enzyme is linked to this step in the database
   follows step 6
13. noroxopluviine + a reduced unknown electron carrier => (1S,15R,16S)-4-methoxy-9-azatetracyclo[7.6.1.02,7.012,16]hexadeca-2,4,6,12-tetraene-5,15-diol + an oxidized unknown electron carrier (RXN-18135)
   no enzyme is linked to this step in the database
14. (1S,15R,16S)-4-methoxy-9-azatetracyclo[7.6.1.02,7.012,16]hexadeca-2,4,6,12-tetraene-5,15-diol + oxygen + a reduced [NADPH-hemoprotein reductase] => caranine + 2 H2O + an oxidized [NADPH-hemoprotein reductase] (EC 1.14.19.-; RXN-18153)
   no enzyme is linked to this step in the database
15. caranine + oxygen + NADPH + H+ => lycorine + H2O + NADP+ (EC 1.14.13.-; RXN-18152)
   no enzyme is linked to this step in the database
16. 4'-O-methylnorbelladine + oxygen + a reduced [NADPH-hemoprotein reductase] => N-demethylnarwedine + 2 H2O + an oxidized [NADPH-hemoprotein reductase] (EC 1.14.19.-; RXN-18123)
   enzyme: N-demethylnarwedine synthase [Narcissus aff. pseudonarcissus MK-2014], encoded by CYP96T1 (A0A140IL90)
   follows step 6
17. N-demethylnarwedine + a reduced unknown electron carrier => N-demethylgalanthamine + an oxidized unknown electron carrier (RXN-18124)
   no enzyme is linked to this step in the database
18. S-adenosyl-L-methionine + N-demethylgalanthamine => S-adenosyl-L-homocysteine + galanthamine + H+ (EC 2.1.1.-; RXN-18125)
   no enzyme is linked to this step in the database
19. 4'-O-methylnorbelladine + oxygen + a reduced [NADPH-hemoprotein reductase] => (4aR,10bS)-noroxomaritidine + 2 H2O + an oxidized [NADPH-hemoprotein reductase] (EC 1.14.19.50; RXN-18127)
   enzyme: (10bS,4aR)-noroxomaritidine synthase [Narcissus aff. pseudonarcissus MK-2014], encoded by CYP96T1 (A0A140IL90)
   follows step 6
20. (4aR,10bS)-noroxomaritidine + NADPH + H+ => (10bS,4aR)-oxomaritinamine + NADP+ (EC 1.3.1.-; RXN-18126)
   enzyme: noroxomaritidine reductase, gene not recorded (protein noroxomaritidine reductase monomer)
   enzyme: noroxomaritidine reductase [Narcissus aff. pseudonarcissus MK-2014], encoded by NR
21. (10bS,4aR)-oxomaritinamine + a reduced unknown electron carrier => elwesine + an oxidized unknown electron carrier (EC 1.1.-.-; RXN-18132)
   no enzyme is linked to this step in the database
22. (4aS,10bR)-noroxomaritidine + NADPH + H+ => (10bR,4aS)-oxomaritinamine + NADP+ (EC 1.3.1.-; RXN-18138)
   enzyme: noroxomaritidine reductase, gene not recorded (protein noroxomaritidine reductase monomer)
   enzyme: noroxomaritidine reductase [Narcissus aff. pseudonarcissus MK-2014], encoded by NR
   follows step 7
23. (10bR,4aS)-oxomaritinamine + a reduced unknown electron carrier => maritinamine + an oxidized unknown electron carrier (EC 1.1.-.-; RXN-18129)
   no enzyme is linked to this step in the database
24. (4aR,10bS)-noroxomaritidine + a reduced unknown electron carrier => (10bS, 4aR)-normaritidine + an oxidized unknown electron carrier (RXN-18137)
   no enzyme is linked to this step in the database
   follows step 19
25. (10bS, 4aR)-normaritidine + oxygen + a reduced [NADPH-hemoprotein reductase] => crinine + 2 H2O + an oxidized [NADPH-hemoprotein reductase] (EC 1.14.19.-; RXN-18134)
   no enzyme is linked to this step in the database
26. L-tyrosine + H+ => tyramine + CO2 (EC 4.1.1.28, 4.1.1.25; TYROSINE-DECARBOXYLASE-RXN)
   enzyme: tyrosine decarboxylase, gene not recorded
   enzyme: tyrosine decarboxylase [Drosophila melanogaster], encoded by Tdc2 (A1Z6N4)
   enzyme: tyrosine decarboxylase [Rhodiola sachalinensis], encoded by TyrDC (Q1KLR8)
   enzyme: L-tyrosine decarboxylase [Methanocaldococcus jannaschii], encoded by mfnA (MJ0050); cofactors: pyridoxal 5'-phosphate; inhibited by o-methylhydroxylamine, hydroxylamine
   enzyme: tyrosine decarboxylase [Papaver somniferum], encoded by TYDC1, TYDC2
   enzyme: tyrosine decarboxylase [Rhodiola rosea], encoded by TyrDC
   enzyme: tyrosine decarboxylase [Enterococcus faecalis EnGen0310 = MMH594], encoded by tyrDC (EFMMH594_12992)

Genes (15): CYP98A3, 4CL2, 4CL1, CNL, ferA, ferB, NR, N4OMT1, CYP96T1, Tdc2, TyrDC, mfnA, TYDC1, TYDC2, tyrDC

Identifier: PWY-7826
Pathway class: Alkaloid Biosynthesis
Linked pathways: 4-coumarate -> phenylpropanoid biosynthesis, initial reactions
Expected taxonomic range: Amaryllidaceae
Expected taxonomic range: Amaryllidaceae
